EC 3.4.22.36: caspase-1 (BRENDA) (part 4 of 5)
Reaction: Strict requirement for an Asp residue at position P1 and has a preferred cleavage sequence of Tyr-Val-Ala-Asp-/-

Datta, D.; Scheer, J.M.; Romanowski, M.J.; Wells, J.A. An allosteric circuit in caspase-1 (2008), J. Mol. Biol., 381, 1157-1167.
Organisms: Homo sapiens
Substrates and products: Ac-Trp-Glu-His-Asp-7-amino-4-trifluoromethylcoumarin + H2O -> ?
Inhibitors (-): Ac-WEHD-CHO (active-site inhibitor); allosteric inhibitors in caspase-1 directly disrupt the hydrogen bond network by preventing the salt bridge between Arg286 and Glu390 from forming; N-carbobenzyloxy-Val-Ala-Asp-fluoromethylketone (i.e. Z-VAD-FMK, active-site inhibitor)
KM: wild-type and mutant enzyme kinetics, caspase-1 shows positive cooperativity, a network of 21 hydrogen bonds from nine side chains connecting the active and allosteric sites change partners when going between the on-state and the off-state, an allosteric circuit promotes site-to-site coupling. Arg286 and Glu390, which form a salt bridge, have major effects, causing 100 to 200fold reductions in catalytic efficiency, kcat/Km. Two neighbors, Ser332 and Ser339, have minor effects, causing 4 to 7fold reductions, overview
Variants: D336A (site-directed mutagenesis, the mutant shows an about 2fold loss of catalytic efficiency compared to the wild-type enzyme); E390A (site-directed mutagenesis, the mutant shows an about 130fold loss of catalytic efficiency compared to the wild-type enzyme); N337A (site-directed mutagenesis, the mutant shows an about 2fold loss of catalytic efficiency compared to the wild-type enzyme); R286A (site-directed mutagenesis, the mutant shows an about 230fold loss of catalytic efficiency compared to the wild-type enzyme); R286K (site-directed mutagenesis, the mutant shows an about 150fold loss of catalytic efficiency compared to the wild-type enzyme); R286K/E390D (site-directed mutagenesis, the mutant shows an about 37fold loss of catalytic efficiency compared to the wild-type enzyme); S332A (site-directed mutagenesis, the mutant shows an about 4fold loss of catalytic efficiency compared to the wild-type enzyme); S333A (site-directed mutagenesis, the mutant shows an about 2fold loss of catalytic efficiency compared to the wild-type enzyme); S339A (site-directed mutagenesis, the mutant shows an about 7fold loss of catalytic efficiency compared to the wild-type enzyme); T334A (site-directed mutagenesis, the mutant shows an about 2fold loss of catalytic efficiency compared to the wild-type enzyme); T388A (site-directed mutagenesis, the mutant shows an about 2fold loss of catalytic efficiency compared to the wild-type enzyme)
Subunits: structure of the on-state and the off-state of caspase-1, four of the network H-bonding side chains, Ser332, Ser333, Ser339, and Thr388, form a cluster that lies behind loop 2, consisting of residues 285-290, which contains the catalytic Cys285
pH optimum: 8 (assay at)
Crystal structure: active forms of caspase-1 bound to the active-site inhibitors Ac-WEHD-CHO and z-Val-Ala-Asp-fluoromethylketone, or active-site ligand-free enzyme, the active-site ligand-free and allosterically inhibited conformations are nearly identical, hanging-drop vapor diffusion at 4°C against a reservoir containing for mutant R286K: 0.1 M 1,4-piperazinediethanesulfonic acid, pH 6.0, 200 mM Li2SO4, 25% PEG 2000 MME, 10 mM DTT, 3 mM NaN3, and 2 mM MgCl2, or for mutant E390D: 0.1 M Pipes, pH 6.0, 350 mM (NH4)2SO4, 20% PEG 2000 MME, 10 mM DTT, 3 mM NaN3, and 2 mM MgCl2, or for mutant R286K/E390D: 0.1 M Pipes, pH 6.0, 175 mM (NH4)2SO4, 20% PEG 2000 MME, 10 mM DTT, 3 mM NaN3, and 2 mM MgCl, X-ray diffraction structure determination and analysis at 1.8-2.1 A resolution, molecular replacement
Cloning: caspase-1 expression in Escherichi coli in insoluble inclusion body
Purification: recombinant caspase-1 solubilized from insoluble inclusion bodies from Escherichi coli by cation exchange chromatography
Renaturation: recombinant caspase-1 from Escherichi coli expressed in insoluble inclusion bodies

da Cunha, J.P.; Galante, P.A.; de Souza, S.J. Different evolutionary strategies for the origin of caspase-1 inhibitors (2008), J. Mol. Evol., 66, 591-597.
Organisms: Homo sapiens, Macaca mulatta, Pan troglodytes
Activators (+): association of RIP2 with CASP-1 via their homologous CARD domain accelerates the processing of CASP-1 into an active enzyme [Homo sapiens, Macaca mulatta, Pan troglodytes]
Inhibitors (-): caspase 1 inhibitors share sequence similarity to CASP-1 itself and are all mapped to chr11q22.3, overview [Homo sapiens, Macaca mulatta, Pan troglodytes]
Post-translational modification: proteolytic modification (CASP-1 is synthesized as an inactive zymogen and active caspase-1 is produced by proteolytic cleavage of its pro domain, which contains the CAspase Recruitment Domain, i.e. CARD, the CARD domain is localized at the amino end of CASP-1 and serves as a protein-protein interaction module that is important in protein recruitment and proteolytic activation, association of RIP2 with CASP-1 via their homologous CARD domain accelerates the processing of CASP-1 into an active enzyme) [Homo sapiens, Macaca mulatta, Pan troglodytes]
Cloning: DNA sequence analysis [Homo sapiens, Macaca mulatta, Pan troglodytes]
Names used: CASP-1 [Homo sapiens, Macaca mulatta, Pan troglodytes]; IL-1B converting enzyme [Homo sapiens, Macaca mulatta, Pan troglodytes]; interleukin-1B converting enzyme [Homo sapiens, Macaca mulatta, Pan troglodytes]

Foley, K.; Kast, R.E.; Altschuler, E.L. Ritonavir and disulfiram have potential to inhibit caspase-1 mediated inflammation and reduce neurological sequelae after minor blast exposure (2009), Med. Hypotheses, 72, 150-152.
Organisms: Homo sapiens, Mus musculus, Rattus norvegicus
Natural substrates and products: caspase-1 is crucial in mediating neuronal apoptosis and inflammation after mechanical trauma, upregulated caspase-1 in the hours after trauma precedes neuron loss and mRNA and protein levels of interleukin-1beta and interleukin-18 are also increased [Mus musculus, Rattus norvegicus]; caspase-1 is crucial in mediating neuronal apoptosis and inflammation after mechanical trauma, upregulated caspase-1 in the hours after trauma precedes neuron loss and mRNA and protein levels of interleukin-1beta and interleukin-18 are also increased. Caspase-1 is activated and central to neuronal damage in disparate brain injuring events: neonatal exposure to high O2 levels, cold injury, ischemic injury, excitotoxic injury, acceleration injury, the neurotoxic recreational drug methylenedioxymethamphetamine, MDMA, and others [Homo sapiens]; pro-interleukin-18 + H2O -> interleukin-18 + ? [Mus musculus, Homo sapiens, Rattus norvegicus]; pro-interleukin-1beta + H2O -> interleukin-1beta + ? [Mus musculus, Homo sapiens, Rattus norvegicus]
Substrates and products: pro-interleukin-18 + H2O -> interleukin-18 + ? (active caspase-1 converts inactive pro-interleukin-18 to active interleukin-18) [Mus musculus, Homo sapiens, Rattus norvegicus]; pro-interleukin-1beta + H2O -> interleukin-1beta + ? (active caspase-1 converts inactive 31 kDa pro-interleukin-1beta to 18 kDa active interleukin-1beta) [Mus musculus, Homo sapiens, Rattus norvegicus]
Activators (+): caspase-1 is activated and central to neuronal damage in disparate brain injuring events: neonatal exposure to high O2 levels, cold injury, ischemic injury, excitotoxic injury, acceleration injury, the neurotoxic recreational drug methylenedioxymethamphetamine, MDMA, and others [Homo sapiens]
Inhibitors (-): Disulfiram (inhibits the enzyme) [Homo sapiens, Mus musculus, Rattus norvegicus]; caspase inhibition enhances neuronal survivability or protection [Homo sapiens, Mus musculus, Rattus norvegicus]; ritonavir (blocks caspase-1 activation and inhibits the enzyme) [Homo sapiens, Mus musculus, Rattus norvegicus]
Source tissue: brain [Mus musculus, Homo sapiens, Rattus norvegicus]
Post-translational modification: proteolytic modification (pro-caspase-1 is a 45 kDa molecule that autocatalyzes to form active caspase-1) [Rattus norvegicus]; proteolytic modification (pro-caspase-1 is a 45 kDa molecule that autocatalyzes to form active caspase-1, it is also activated by caspase-11) [Mus musculus]; proteolytic modification (pro-caspase-1 is a 45 kDa molecule that autocatalyzes to form active caspase-1, it is also activated by caspase-5) [Homo sapiens]
Subunits: x * 45000, pro-caspase-1, SDS-PAGE [Mus musculus, Homo sapiens, Rattus norvegicus]
Molecular weight: 45000 Da (x * 45000, pro-caspase-1, SDS-PAGE) [Mus musculus, Homo sapiens, Rattus norvegicus]

Lamkanfi, M.; Kanneganti, T.D.; Van Damme, P.; Vanden Berghe, T.; Vanoverberghe, I.; Vandekerckhove, J.; Vandenabeele, P.; Gevaert, K.; Nunez, G. Targeted peptidecentric proteomics reveals caspase-7 as a substrate of the caspase-1 inflammasomes (2008), Mol. Cell. Proteomics, 7, 2350-2363.
Organisms: Mus musculus, Mus musculus C57BL/6
Protein: C57BL/6 mice [Mus musculus, Mus musculus C57BL/6]
Natural substrates and products: caspase-1 is activated by the inflammasomes and is responsible for the proteolytic maturation of the cytokines interleukin-1beta and interleukin-18 during infection and inflammation [Mus musculus, Mus musculus C57BL/6]; pro-caspase-7 + H2O -> caspase-7 + ? (caspase-1-mediates activation of endogenous caspase-7) [Mus musculus, Mus musculus C57BL/6]; pro-interleukin-18 + H2O -> interleukin-18 + ? [Mus musculus]; pro-interleukin-1beta + H2O -> interleukin-1beta + ? [Mus musculus, Mus musculus C57BL/6]
Substrates and products: Assc2 peptide + H2O -> ? [Mus musculus]; beta-actin + H2O -> ? [Mus musculus, Mus musculus C57BL/6]; cPLA2 peptide + H2O -> ? [Mus musculus]; cyclin G-associated kinase + H2O -> ? [Mus musculus]; elF-4H peptide + H2O -> ? [Mus musculus]; endoplasmin + H2O -> ? [Mus musculus]; FLP-1 peptide + H2O -> ? [Mus musculus]; FYN-binding protein + H2O -> ? [Mus musculus]; gamma-actin + H2O -> ? [Mus musculus]; GIT2 peptide + H2O -> ? [Mus musculus]; heat shock protein 60 + H2O -> ? [Mus musculus]; histone E3 peptide + H2O -> ? [Mus musculus]; ligatin + H2O -> ? [Mus musculus]; MCM3 peptide + H2O -> ? [Mus musculus]; peptide substrate screening, the enzyme preferably cleaves after Asp, overview [Mus musculus, Mus musculus C57BL/6]; periphilin-1 + H2O -> ? [Mus musculus]; PREL-1 peptide + H2O -> ? [Mus musculus]; pro-caspase-7 + H2O -> caspase-7 + amino-terminal procaspase-7 peptide (consensus caspase-7 recognition sequence DEVD, caspase-1 cleaves caspase-7 at the canonical activation sites Asp23 and Asp198, D23A/D198A double caspase-7 mutant is no substrate) [Mus musculus]; SMG7 peptide + H2O -> ? [Mus musculus]; target of Myb protein 1 pepitde + H2O -> ? [Mus musculus]; TIF1b peptide + H2O -> ? [Mus musculus]; Vsp72 peptide + H2O -> ? [Mus musculus]
Activators (+): Salmonella- and lipopolysaccharide-, and ATP-induced activation of caspase-7 by caspase-1. Caspase-1 activation involves pattern recognition receptors Ipaf and Cryopyrin, and the inflammasome adaptor ASC [Mus musculus]
Inhibitors (-): Ac-YVAD-chloromethyl ketone [Mus musculus]; iodoacetamide [Mus musculus]
Source tissue: macrophage [Mus musculus]
Variants: Salmonella- and lipopolysaccharide-, and ATP-induced activation of caspase-7 is abolished in macrophages deficient in caspase-1, the pattern recognition receptors Ipaf and Cryopyrin, and the inflammasome adaptor ASC [Mus musculus]

Kuijk, L.M.; Mandey, S.H.; Schellens, I.; Waterham, H.R.; Rijkers, G.T.; Coffer, P.J.; Frenkel, J. Statin synergizes with LPS to induce IL-1beta release by THP-1 cells through activation of caspase-1 (2008), Mol. Immunol., 45, 2158-2165.
Organisms: Homo sapiens
Natural substrates and products: mevalonate kinase deficiency patients have overactive caspase-1, causing enhanced interleukin-1beta processing and subsequent inflammation in response to bacterial components; pro-interleukin-18 + H2O -> interleukin-18 + ?; pro-interleukin-1beta + H2O -> interleukin-1beta + ? (caspase-1 activation leads to release of active interleukin-1beta from THP-1 cells, regulation, overview)
Substrates and products: pro-interleukin-1beta + H2O -> interleukin-1beta + ?
Activators (+): caspase-1 activation is stimulated by ATP and 120fold lipopolysaccharides; simvastatin (blocks inhibition of caspase-1 activation, simvastatin acts synergistically with lipopolysaccharides and causes an impairment of non-sterol isoprenoid biosynthesis, the isoprenyl intermediate GGPP could block activation of caspase-1 and interleukin-1beta release, overview)
Inhibitors (-): geranylgeranyl diphosphate (the isoprenyl intermediate of non-sterol isoprenoid biosynthesis blocks activation of caspase-1); pralnacasan (a specific caspase-1 inhibitor)
Source tissue: mononuclear cell (high activity in from peripheral blood of mevalonate kinase deficiency patients); THP-1 cell

Franchi, L.; Eigenbrod, T.; Munoz-Planillo, R.; Nunez, G. The inflammasome: a caspase-1-activation platform that regulates immune responses and disease pathogenesis (2009), Nat. Immunol., 10, 241-247.
Organisms: Homo sapiens, Mus musculus
Natural substrates and products: inflammasomes, multiprotein complexes, regulate caspase-1-activation, requiring members of the Nod-like receptor family, including NLRP1, NLRP3 and NLRC4, and the adaptor ASC, and playing a role in regulation of immune responses and disease pathogenesis, recognition mechanisms, inflammasome regulation system, overview. Several diseases are associated with dysregulated activation of caspase-1 and secretion of interleukin-1beta. Infection of macrophages with several Gram-negative bacteria, including Salmonella typhimurium, Legionella pneumophila and Pseudomonas aeruginosa, activates caspase-1 via NLRC4 and ASC [Homo sapiens]; inflammasomes, multiprotein complexes, regulate caspase-1-activation, requiring members of the Nod-like receptor family, including NLRP1, NLRP3 and NLRC4, and the adaptor ASC, and playing a role in regulation of immune responses and disease pathogenesis, recognition mechanisms, overview. Several diseases are associated with dysregulated activation of caspase-1 and secretion of interleukin-1beta [Mus musculus]; pro-caspase-7 + H2O -> caspase-7 + ? (activation) [Homo sapiens]; pro-interleukin-18 + H2O -> interleukin-18 + ? [Mus musculus]; pro-interleukin-18 + H2O -> interleukin-18 + ? (activation) [Homo sapiens]; pro-interleukin-1beta + H2O -> interleukin-1beta + ? [Mus musculus]; pro-interleukin-1beta + H2O -> interleukin-1beta + ? (activation) [Homo sapiens]
Activators (+): infection of macrophages with several Gram-negative bacteria, including Salmonella typhimurium, Legionella pneumophila and Pseudomonas aeruginosa, activates caspase-1 via NLRC4 and ASC, Listeria monocytogenes induces caspase-1 activation through both the NLRC4 and NLRP3 inflammasomes [Homo sapiens]
Source tissue: macrophage [Mus musculus]; nonmyeloid cell [Mus musculus]
Post-translational modification: proteolytic modification (the inflammasome, a multiprotein complex, regulates caspase-1-activation, requiring members of the Nod-like receptor family, including NLRP1, NLRP3 and NLRC4, and the adaptor ASC) [Mus musculus, Homo sapiens]
Variants: caspase-1-deficient mice have unimpaired inflammatory responses to necrotic cells [Mus musculus]

Meissner, F.; Molawi, K.; Zychlinsky, A. Superoxide dismutase 1 regulates caspase-1 and endotoxic shock (2008), Nat. Immunol., 9, 866-872.
Organisms: Homo sapiens
Natural substrates and products: Nod-like receptors induce assembling of the inflammasome multiprotein complexes to activate caspase-1 in response to microbial and danger signals, overview. Superoxide dismutase 1 regulates caspase-1 and endotoxic shock, a physiological posttranslational mechanism, overview. Redox-sensitive cysteine residues regulate caspase-1 to identify the redox-sensitive cysteine residues in caspase; pro-interleukin-18 + H2O -> interleukin-18 + ? (caspase-1 serves an essential function in the initiation of inflammation by proteolytically maturing the cytokines interleukin 1beta and interleukin 18); pro-interleukin-1beta + H2O -> interleukin-1beta + ? (caspase-1 serves an essential function in the initiation of inflammation by proteolytically maturing the cytokines interleukin 1beta and interleukin 18)
Substrates and products: Ac-YVAD-4-nitroanilide + H2O -> Ac-YVAD + 4-nitroaniline; pro-interleukin-18 + H2O -> interleukin-18 + ?; pro-interleukin-1beta + H2O -> interleukin-1beta + ?
Activators (+): caspase-1 activation is induced by ATP and lipopolysaccharides
Inhibitors (-): hypoxia abrogates caspase-1 inhibition, overview; superoxide (superoxide production decreases the cellular redox potential and specifically inhibites caspase-1 by reversible oxidation and glutathionylation of the redox-sensitive cysteine residues Cys397 and Cys362)
Source tissue: macrophage (bone marrow-derived macrophages, wild-type and superoxide dismutase-deficient)
Post-translational modification: caspase-1 is gluthathionylated
Variants: C136S (the mutant enzyme shows decreased activity compared to the wild-type enzyme); C169S (the mutant enzyme shows decreased activity compared to the wild-type enzyme); C244S (the mutant enzyme shows decreased activity compared to the wild-type enzyme); C270S (the mutant enzyme shows decreased activity compared to the wild-type enzyme); C285S (the mutant enzyme shows decreased activity compared to the wild-type enzyme); C331S (the mutant enzyme shows decreased activity compared to the wild-type enzyme); C362S (the mutant is hyperactive in normoxic conditions, while the activity of the mutant is similar to that of wild-type caspase-1 in hypoxic conditions); C362S/C397S (the mutant is hyperactive in normoxic conditions, while the activity of the mutant is similar to that of wild-type caspase-1 in hypoxic conditions); C364S (the mutant enzyme shows decreased activity compared to the wild-type enzyme); C397S (the mutant is hyperactive in normoxic conditions, while the activity of the mutant is similar to that of wild-type caspase-1 in hypoxic conditions); C69S (the mutant enzyme shows decreased activity compared to the wild-type enzyme); C72S (the mutant enzyme shows decreased activity compared to the wild-type enzyme); C77S (the mutant enzyme shows decreased activity compared to the wild-type enzyme)
pH optimum: 7.4 (assay at)
Temperature optimum: 37 °C (assay at)
Cloning: expression of wild-type and mutant enzymes in HEK-293T cells

Hornung, V.; Ablasser, A.; Charrel-Dennis, M.; Bauernfeind, F.; Horvath, G.; Caffrey, D.R.; Latz, E.; Fitzgerald, K.A. AIM2 recognizes cytosolic dsDNA and forms a caspase-1-activating inflammasome with ASC (2009), Nature, 458, 514-518.
Organisms: Homo sapiens, Mus musculus, Rattus norvegicus
Natural substrates and products: caspase-1 activation is mediated and regulated by inflammasomes, AIM2 recognizes cytosolic dsDNA and forms a caspase-1-activating inflammasome with ASC, i.e. apoptosis-associated speck-like protein containing a caspase activation and recruitment domain. the PYHIN, i.e. pyrin and HIN domain-containing protein acts as a receptor for cytosolic DNA, which regulates caspase-1. The HIN200 domain of AIM2 binds to DNA, whereas the pyrin domain, but not that of the other PYHIN family members, associates with the adaptor molecule ASC to activate both NF-kappaB and caspase-1. Knockdown of Aim2 abrogates caspase-1 activation in response to cytoplasmic double-stranded DNA and the double-stranded DNA vaccinia virus [Mus musculus, Homo sapiens, Rattus norvegicus]; pro-interleukin-18 + H2O -> interleukin-18 + ? [Mus musculus, Homo sapiens, Rattus norvegicus]; pro-interleukin-1beta + H2O -> interleukin-1beta + ? [Mus musculus, Homo sapiens, Rattus norvegicus]
Activators (+): caspase-1 activation is mediated and regulated by inflammasomes, AIM2 recognizes cytosolic dsDNA and forms a caspase-1-activating inflammasome with ASC, i.e. apoptosis-associated speck-like protein containing a caspase activation and recruitment domain. the PYHIN, i.e. pyrin and HIN domain-containing protein acts as a receptor for cytosolic DNA, which regulates caspase-1. The HIN200 domain of AIM2 binds to DNA, whereas the pyrin domain, but not that of the other PYHIN family members, associates with the adaptor molecule ASC to activate both NF-kappaB and caspase-1. Knockdown of Aim2 abrogates caspase-1 activation in response to cytoplasmic double-stranded DNA and the double-stranded DNA vaccinia virus [Mus musculus, Homo sapiens, Rattus norvegicus]
Source tissue: macrophage (bone-marrow-derived) [Mus musculus]
Post-translational modification: proteolytic modification (activation of pro-caspase-1) [Mus musculus, Homo sapiens, Rattus norvegicus]

Hsu, L.C.; Ali, S.R.; McGillivray, S.; Tseng, P.H.; Mariathasan, S.; Humke, E.W.; Eckmann, L.; Powell, J.J.; Nizet, V.; Dixit, V.M.; Karin, M. A NOD2-NALP1 complex mediates caspase-1-dependent IL-1beta secretion in response to Bacillus anthracis infection and muramyl dipeptide (2008), Proc. Natl. Acad. Sci. USA, 105, 7803-7808.
Organisms: Mus musculus
Natural substrates and products: pro-interleukin-1beta + H2O -> interleukin-1beta + ? (caspase-1 is a caspase recruitment domain, CARD-containing protease required for processing of pro-interleukin-1beta in macrophages. A NOD2-NALP1 complex mediates caspase-1-dependent IL-1beta secretion in response to Bacillus anthracis infection and muramyl dipeptide, NOD2 is a NOD-like receptor, i.e. NLR. NOD2 through its N-terminal caspase recruitment domain directly binds and activates caspase-1 to trigger interleukin-1beta processing and secretion in MDP-stimulated macrophages, whereas the C-terminal leucine-rich repeats of NOD2 prevent caspase-1 activation in nonstimulated cells)
Activators (+): NOD2 (NOD2 through its N-terminal caspase recruitment domain directly binds and activates caspase-1 to trigger interleukin-1beta processing and secretion in muramyl dipeptide-stimulated macrophages, whereas the C-terminal leucine-rich repeats of NOD2 prevent caspase-1 activation in nonstimulated cells)
Source tissue: macrophage
Variants: defective Anthrax-induced interleukin-1beta secretion in Nod2-/- or caspase-1-/- macrophages, not due to decreased pro-interleukin-1beta expression, caspase-1 or NOD2 deficiencies do not exert a major effect on TNF-alpha secretion
Cloning: transient co-expression of of FALG-tagged NOD2, Myc-tagged caspase-1, and pro-interleukin-1beta in HEK293T cells allows muramyl dipeptide-induced pro-interleukin-1beta processing

Deng, X.; Tamai, R.; Endo, Y.; Kiyoura, Y. Alendronate augments interleukin-1beta release from macrophages infected with periodontal pathogenic bacteria through activation of caspase-1 (2009), Toxicol. Appl. Pharmacol., 235, 97-104.
Organisms: Mus musculus
Natural substrates and products: caspase-1 activation contributes to the development of nitrogen-containing bisphosphonate-associated inflammatory side effects including jaw osteomyelitis, overview; pro-interleukin-1beta + H2O -> interleukin-1beta + ?
Activators (+): alendronate (a nitrogen-containing bisphosphonate, activates caspase-1, activation is inhibited by clodronate. Pretreatment of cells with alendronate augments interleukin-1beta production stimulated by Toll-like receptor ligands, augmentation is inhibited by clodronate); infection with periodontal pathogenic bacteria, e.g. Porphyromonas gingivalis and Tannerella forsythia, leads to activation of caspase-1 in macrophages, augmented by alendronate
Inhibitors (-): Ac-YVAD-CHO (a caspase-1 inhibitor)
Source tissue: J-774.1 cell (macrophage-like cells); macrophage (macrophage-like J774.1 cells)

Giamarellos-Bourboulis, E.; Mouktaroudi, M.; Bodar, E.; Van Der Ven, J.; Kullberg, B.; Netea, M.; Van Der Meer, J. Crystals of monosodium urate monohydrate enhance lipopolysaccharide-induced release of interleukin 1beta by mononuclear cells through a caspase 1-mediated process (2009), Ann. Rheum. Dis., 68, 273-278.
Organisms: Homo sapiens
Substrates and products: pro-interleukin-1beta + H2O -> mature interleukin-1beta + ?
Activators (+): Urate
Inhibitors (-): acetyl-L-Tyr-L-Val-L-Ala-L-Asp-2,6-dimethylbenzoyloxymethylketone
Source tissue: peripheral blood mononuclear cell
Names used: ICE; IL1beta-converting enzyme

Guma, M.; Ronacher, L.; Liu-Bryan, R.; Takai, S.; Karin, M.; Corr, M. Caspase 1-independent activation of interleukin-1beta in neutrophil-predominant inflammation (2009), Arthritis Rheum., 60, 3642-3650.
Organisms: Mus musculus
Natural substrates and products: pro-interleukin-1beta + H2O -> mature interleukin-1beta + ?
Function: physiological function (the production of interleukin-1beta by neutrophils and mast cells is not exclusively dependent on caspase 1, and other proteases can compensate for the loss of caspase 1 in vivo)
Source tissue: mast cell; neutrophil
Names used: ICE; IL-1betaΒ-converting enzyme

Joosten, L.A.; Netea, M.G.; Fantuzzi, G.; Koenders, M.I.; Helsen, M.M.; Sparrer, H.; Pham, C.T.; van der Meer, J.W.; Dinarello, C.A.; van den Berg, W.B. Inflammatory arthritis in caspase 1 gene-deficient mice: contribution of proteinase 3 to caspase 1-independent production of bioactive interleukin-1beta (2009), Arthritis Rheum., 60, 3651-3662.
Organisms: Mus musculus
Substrates and products: pro-interleukin-1beta + H2O -> mature interleukin-1beta + ?
Inhibitors (-): pralnacasan (potent caspase 1 inhibitor)
Function: malfunction (caspase 1 deficiency does not affect neutrophil-dominated joint inflammation, whereas in chronic arthritis, the lack of caspase 1 results in reduced joint inflammation and cartilage destruction)
Expression: down-regulated (caspase 1 activity is inhibited in mice lacking active cysteine proteases)

Martin, T.M.; Zhang, Z.; Kurz, P.; Rose, C.D.; Chen, H.; Lu, H.; Planck, S.R.; Davey, M.P.; Rosenbaum, J.T. The NOD2 defect in Blau syndrome does not result in excess interleukin-1 activity (2009), Arthritis Rheum., 60, 611-618.
Organisms: Homo sapiens
Natural substrates and products: pro-interleukin-1beta + H2O -> mature interleukin-1beta + ?
Names used: caspase 1

Morishige, T.; Yoshioka, Y.; Tanabe, A.; Yao, X.; Tsunoda, S.; Tsutsumi, Y.; Mukai, Y.; Okada, N.; Nakagawa, S. Titanium dioxide induces different levels of IL-1beta production dependent on its particle characteristics through caspase-1 activation mediated by reactive oxygen species and cathepsin B (2010), Biochem. Biophys. Res. Commun., 392, 160-165.
Organisms: Homo sapiens
Natural substrates and products: pro-interleukin-1beta + H2O -> mature interleukin-1beta + ?
Activators (+): the inflammasome activator ATP can induce the production of reactive oxygen species, which are important for caspase-1 activation
Inhibitors (-): carbobenzoxy-L-valyl-L-alanyl-L-aspartyl-[O-methyl]-fluoromethylketone (caspase-1-specific inhibitor)
Source tissue: THP-1 cell

Boxer, M.B.; Quinn, A.M.; Shen, M.; Jadhav, A.; Leister, W.; Simeonov, A.; Auld, D.S.; Thomas, C.J. A highly potent and selective caspase 1 inhibitor that utilizes a key 3-cyanopropanoic acid moiety (2010), ChemMedChem, 5, 730-738.
Organisms: Homo sapiens
Natural substrates and products: pro-interleukin-1beta + H2O -> mature interleukin-1beta + ?
Substrates and products: (Z-LEHD)2-R110 tetrapeptide + H2O -> ?; acetyl-L-Leu-L-Glu-L-His-L-Asp-7-amido-4-methylcoumarin + H2O -> acetyl-L-Leu-L-Glu-L-His-L-Asp + 7-amino-4-methylcoumarin
Inhibitors (-): acetyl-L-Leu-L-Glu-L-His-L-Asp-CHO; IDN-6556 (active-site inhibitor that acts through irreversible covalent modification of the catalytic cysteine residue); L-Tyr-L-Val-L-Ala-L-Asp-CN; NCGC00183434 (i.e. (S)-3-((S)-1-((S)-2-(4-amino-3-chlorobenzamido)-3,3-dimethylbutanoyl)pyrrolidine-2-carboxamido)-3-cyanopropanoic acid, competitive inhibition); NCGC00183681 (i.e. (S)-1-((S)-2-(4-amino-3-chlorobenzamido)-3,3-dimethylbutanoyl)-N-((S)-1-cyano-2-(1H-tetrazol-5-yl)ethyl)pyrrolidine-2-carboxamide); NCGC00185682 (i.e. 3-((S)-1-((S)-2-(4-amino-3-chlorobenzamido)-3,3-dimethylbutanoyl)pyrrolidine-2-carboxamido)-3-cyanopropanoate); pralnacasan (VX-740, active-site inhibitor that acts through reversible covalent modification of the catalytic cysteine residue); VRT-043198; VX-765
Ki: 0.0000004 mM for NCGC00183434 (in 50 mM HEPES, pH 7.4, containing 1 M sodium citrate, 100 mM NaCl, 0.1 mM EDTA, 10 mM dithiothreitol, 0.01% (v/v) CHAPS, 1% (v/v) DMSO, and 0.1 mg/ml bovine serum albumin)
IC50: 0.000000023 mM for NCGC00183434 (in 50 mM HEPES, pH 7.4, containing 1 M sodium citrate, 100 mM NaCl, 0.1 mM EDTA, 10 mM dithiothreitol, 0.01% (v/v) CHAPS, 1% (v/v) DMSO, and 0.1 mg/ml bovine serum albumin); 0.000000204 mM for VRT-043198 (in 50 mM HEPES, pH 7.4, containing 1 M sodium citrate, 100 mM NaCl, 0.1 mM EDTA, 10 mM dithiothreitol, 0.01% (v/v) CHAPS, 1% (v/v) DMSO, and 0.1 mg/ml bovine serum albumin); 0.00000258 mM for NCGC00183681 (in 50 mM HEPES, pH 7.4, containing 1 M sodium citrate, 100 mM NaCl, 0.1 mM EDTA, 10 mM dithiothreitol, 0.01% (v/v) CHAPS, 1% (v/v) DMSO, and 0.1 mg/ml bovine serum albumin); 0.000015 mM for acetyl-L-Leu-L-Glu-L-His-L-Asp-CHO (in 50 mM HEPES, pH 7.4, containing 1 M sodium citrate, 100 mM NaCl, 0.1 mM EDTA, 10 mM dithiothreitol, 0.01% (v/v) CHAPS, 1% (v/v) DMSO, and 0.1 mg/ml bovine serum albumin); 0.0000216 mM for L-Tyr-L-Val-L-Ala-L-Asp-CN (in 50 mM HEPES, pH 7.4, containing 1 M sodium citrate, 100 mM NaCl, 0.1 mM EDTA, 10 mM dithiothreitol, 0.01% (v/v) CHAPS, 1% (v/v) DMSO, and 0.1 mg/ml bovine serum albumin); 0.0000434 mM for NCGC00185682 (in 50 mM HEPES, pH 7.4, containing 1 M sodium citrate, 100 mM NaCl, 0.1 mM EDTA, 10 mM dithiothreitol, 0.01% (v/v) CHAPS, 1% (v/v) DMSO, and 0.1 mg/ml bovine serum albumin)
Function: physiological function (caspase 1 is a major regulator of the inflammation response)
Names used: ICE; interleukin-converting enzyme

Vezzani, A.; Balosso, S.; Maroso, M.; Zardoni, D.; Noe, F.; Ravizza, T. ICE/caspase 1 inhibitors and IL-1beta receptor antagonists as potential therapeutics in epilepsy (2010), Curr. Opin. Investig. Drugs, 11, 43-50.
Organisms: Homo sapiens
Natural substrates and products: pro-interleukin-1beta + H2O -> mature interleukin-1beta + ?
Inhibitors (-): IDN-6556; pralnacasan; VX-765
Localisation: cytoplasm
Names used: ICE; IL-1-converting enzyme

Chopra, P.; Gupta, S.; Dastidar, S.G.; Ray, A. Development of cell death-based method for the selectivity screening of caspase-1 inhibitors (2009), Cytotechnology, 60, 77-83.
Organisms: Homo sapiens
Natural substrates and products: pro-interleukin-1beta + H2O -> mature interleukin-1beta + ?
Substrates and products: acetyl-YVAD-4-nitroanilide + H2O -> acetyl-YVAD + 4-nitroaniline
Inhibitors (-): L-Tyr-L-Val-L-Ala-L-Asp-CHO (caspase-1-specific inhibitor); caspase-1 is not inhibited by Asp-Glu-Val-Asp-CHO, Ile-Glu-Thr-Asp-CHO, and Leu-Glu-His-Asp-CHO; YN-1234 (i.e. N-2-naphthoyl-L-valyl-N-[(1S)-2-carboxy-1-formylethyl]-L-prolinamide); Z-L-Val-L-Ala-L-Asp-fluoromethylketone (broad-spectrum caspase inhibitor)
IC50: 0.00001 mM for L-Tyr-L-Val-L-Ala-L-Asp-CHO; 0.000024 mM for YN-1234
Function: physiological function (caspase-1 is mainly involved in cytokine maturation, leading to an inflammatory response)
Source tissue: caspase-1 activity is not detected in Jurkat cells
Names used: ICE; interleukin converting enzyme

Terada, K.; Yamada, J.; Hayashi, Y.; Wu, Z.; Uchiyama, Y.; Peters, C.; Nakanishi, H. Involvement of cathepsin B in the processing and secretion of interleukin-1beta in chromogranin A-stimulated microglia (2010), Glia, 58, 114-124.
Organisms: Mus musculus, Mus musculus C57/Bl
Substrates and products: pro-interleukin-1beta + H2O -> mature interleukin-1beta + ? [Mus musculus, Mus musculus C57/Bl]
Activators (+): cathepsin B (cathepsin B can effectively cleave and activate pro-caspase-1 in a cell-free system only at an acidic pH and in THP-1 monocytic cells after stimulation with the microbial toxin nigericin) [Mus musculus]; chromogranin A (chromogranin A can activate pro-caspase-1 in microglia) [Mus musculus]
Inhibitors (-): CA-074Me (the caspase-1 activation is inhibited by CA-074Me, marked inhibition at 0.05 mM) [Mus musculus]; E-64d (the caspase-1 activation is inhibited by E-64d, marked inhibition at 0.05 mM) [Mus musculus]; Z-L-Tyr-L-Val-L-Ala-L-Asp-fluoromethylketone (specific inhibitor for caspase-1, complete inhibition at 0.05 mM) [Mus musculus]
Localisation: lysosome [Mus musculus]
Source tissue: microglia [Mus musculus]